Organism: Homo sapiens
Source: CORUM
Cell line: in vitro
Purification: enzyme linked immunosorbent assay
Reference: PMID 22315422

Subunits (2):
- IL36R (interleukin 36 receptor): Interleukin-1 receptor-like 2
- IL36RN (interleukin 36 receptor antagonist): Interleukin-36 receptor antagonist protein

Complex: IL1RL2-IL36RN complex
IL-36RA (IL36RN) functions as a receptor antagonist and suppresses pro-inflammatory signaling by binding to and inhibiting IL-36R (IL1RL2) activation. Binding of IL-36RA to the receptor IL1RL2 prevents the binding of IL-36 agonists and the recruitment of the coreceptor IL-1RacP (IL1RAP) (PMID: 22315422). IL-36RA (IL36RN) has a higher affinity for the receptor IL1RL2 than IL-36 agonists (PMID: 38346528).
Synonyms: IL-36RA-IL-1RRP2 complex
Functions: regulation of cytokine-mediated signaling pathway; interleukin-1 receptor antagonist activity; immune response; cytokine-mediated signaling pathway; regulation of inflammatory response
